MNXR169370: reaction in the MetaNetX namespace

Reaction: 2 reduced [adrenodoxin] (MNXM1091352) + 20S,23-dihydroxycholecalciferol (MNXM162626) + O2 (MNXM735438) = 2 oxidized [adrenodoxin] (MNXM1091353) + 20S,23,25-trihydroxycholecalciferol (MNXM163166) + H2O (WATER)
Not balanced or not checked.
Compounds:
- reduced [adrenodoxin] (MNXM1091352; rheaG:9998)
- 20S,23-dihydroxycholecalciferol (MNXM162626; chebi:91306), C27H44O3, charge 0, SMILES C=C1CC[C@H](O)C/C1=C/C=C1\CCC[C@@]2(C)[C@H]1CC[C@@H]2[C@@](C)(O)CC(O)CC(C)C
- O2 (MNXM735438; chebi:15379), O2, charge 0, SMILES O=O
- oxidized [adrenodoxin] (MNXM1091353; rheaG:9999)
- 20S,23,25-trihydroxycholecalciferol (MNXM163166; chebi:91308), C27H44O4, charge 0, SMILES C=C1CC[C@H](O)C/C1=C/C=C1\CCC[C@@]2(C)[C@H]1CC[C@@H]2[C@@](C)(O)CC(O)CC(C)(C)O
- H2O (WATER; mnx:WATER), H2O, charge 0, SMILES [H]O[H]

The same reaction in each source database:
- Rhea 49396: 20S,23-dihydroxycholecalciferol + 2 reduced [adrenodoxin] + O2 + 2 H(+) = 20S,23,25-trihydroxycholecalciferol + 2 oxidized [adrenodoxin] + H2O
